ESS2 (DiGeorge syndrome critical region gene 14)
Signalling relations curated in SPIKE. Organism: Homo sapiens.

Interacts with: ACTN2 (IP) [PMID 16713569]; MAD1L1 (IP) [PMID 16713569]; KPNA3 (IP) [PMID 16713569]